Rgs8 (MGI:MGI:108408)
GO-CAM causal activity model. Organism: Mus musculus.

Annotated activities:
- Rgs8 has GTPase activator activity [author statement supported by traceable reference: PMID 11342430]
- Rgs8 acts causally upstream of or within G protein-coupled receptor signaling pathway [author statement supported by traceable reference: PMID 11342430]